des-methyl avenacin A-1 biosynthesis (MetaCyc pathway; reactions matched in BKMS-react)

1. UDP-alpha-D-glucose + anthranilic acid = UDP + 1-O-anthraniloyl-beta-D-glucose
   enzyme:  (EC 2.4.1); sinapate 1-glucosyltransferase (EC 2.4.1.120) [Arabidopsis thaliana UGT84A1, UGT84A2, UGT84A3, UGT84A4]
   note: natural substrates
   ids: MetaCyc RXN-11853; BRENDA BS322026
2. des-acyl avenacin A + anthraniloyl-O-glucopyranose = des-methyl avenacin A-1 + D-glucopyranose
   enzyme:  (EC 2.3.1)
   note: natural substrates, generic
   ids: MetaCyc RXN-15390
Gene names in square brackets are Swiss-Prot proteins with that EC number.